Ortholog: cardiotrophin-like cytokine factor 1
KEGG ortholog K05421
Symbol: CLCF1, BSF3, CLC

[Pathways]
  Cytokine-cytokine receptor interaction (map04060)
  JAK-STAT signaling pathway (map04630)

[Diseases]
  Cold-induced sweating syndrome (H00935)

[Functional classification]
  KEGG Orthology (KO) > Brite Hierarchies > Protein families: signaling and cellular processes > Cytokines and neuropeptides
  Cytokines and neuropeptides > Cytokines > CSF and other factors

[Genes in model organisms]
  Homo sapiens (human): CLCF1
  Mus musculus (house mouse): Clcf1
  Rattus norvegicus (rat): Clcf1
  Danio rerio (zebrafish): clcf1

[Cross-references]
  GO: 0005127

[References]
  Senaldi G et al. Novel neurotrophin-1/B cell-stimulating factor-3: a cytokine of the IL-6 family. Proc Natl Acad Sci U S A 96:11458-63 (1999) doi:10.1073/pnas.96.20.11458
  White UA and Stephens JM. The gp130 receptor cytokine family: regulators of adipocyte development and function. Curr Pharm Des 17:340-6 (2011) doi:10.2174/138161211795164202
